Synthesis pathway for obtaining complexes [Ru(bdqi-COOH)(terpy)(NO)](PF6)3, (Ru-NO) and [Ru(H2O)(bdqi-COOH)(terpy)](PF6)2, (Ru-aqueous)
NO Exchange for a Water Molecule Favorably Changes Iontophoretic Release of Ruthenium Complexes to the Skin. Danielle C. A. S. de Santana, et al. Molecules. 2017 Jan;22(1):104. PMC6155882, F2
